PAOX (Homo sapiens): relations recorded in Recon X
The pairs below are inferred automatically from reactions and complexes. Any citations are for those, not for the pair itself.

PAOX catalyses a step that precedes the step catalysed by AOC1 [PMID 7040832, 9359869, 10047787, 11454677]; CAT [PMID 1999334, 8769411, 9359869, 10656833, 10666617, 11454677 and 6 more].
PAOX controls consumption of N(1),N(12)-diacetylsperminium(2+) [PMID 9359869, 11454677]; N(1)-acetylspermidinium(2+) [PMID 9359869, 11454677]; N(1)-acetylsperminium(3+) [PMID 9359869, 11454677, 12477380].
PAOX controls production of 1,4-butanediammonium [PMID 9359869, 11454677, 12477380]; N(1)-acetylspermidinium(2+) [PMID 9359869, 11454677]; hydrogen peroxide [PMID 8584670, 9359869, 11454677, 12398765, 12477380, 18480266]; spermidine(3+) [PMID 9359869, 11454677, 12477380].